Organism: Acinetobacter baumannii (strain AYE)

Sub-pathway: D-ribose 5-phosphate from D-ribulose 5-phosphate (non-oxidative stage)
Step 1 of 1: Ribose-5-phosphate isomerase A, gene rpiA (ABAYE1650), UniProt B0V681, EC 5.3.1.6
  aldehydo-D-ribose 5-phosphate = D-ribulose 5-phosphate [RHEA:14657]
  Function: Catalyzes the reversible conversion of ribose-5-phosphate to ribulose 5-phosphate.
  Evidence for the pathway: by sequence model

Pathway: pentose phosphate pathway (carbohydrate degradation) in Acinetobacter baumannii (strain AYE).
